Organism: Synechococcus sp. (strain CC9605)

Sub-pathway: pyridoxine 5'-phosphate from D-erythrose 4-phosphate
Step 5 of 5: Pyridoxine 5'-phosphate synthase, gene pdxJ (Syncc9605_1657), UniProt Q3AJ26, EC 2.6.99.2
  3-amino-2-oxopropyl phosphate + 1-deoxy-D-xylulose 5-phosphate = pyridoxine 5'-phosphate + phosphate + 2 H2O + H(+) [RHEA:15265]
  Location: Cytoplasm
  Evidence for the pathway: by sequence model

Pathway: pyridoxine 5'-phosphate biosynthesis (cofactor biosynthesis) in Synechococcus sp. (strain CC9605).
